RHEA:72475: cis-aconitate(in) + citrate(out) = cis-aconitate(out) + citrate(in)

Participants:
- cis-aconitate [cis-aconitate(3−)] (inside): CHEBI:16383; formula C6H3O6, charge -3; SMILES O=C([O-])/C=C(/CC(=O)[O-])C(=O)[O-]
- citrate [citrate(3−)] (outside): CHEBI:16947; formula C6H5O7, charge -3; SMILES O=C([O-])CC(O)(CC(=O)[O-])C(=O)[O-]
- cis-aconitate [cis-aconitate(3−)] (outside): CHEBI:16383; formula C6H3O6, charge -3; SMILES O=C([O-])/C=C(/CC(=O)[O-])C(=O)[O-]
- citrate [citrate(3−)] (inside): CHEBI:16947; formula C6H5O7, charge -3; SMILES O=C([O-])CC(O)(CC(=O)[O-])C(=O)[O-]
Reaction SMILES (left to right): O=C([O-])/C=C(/CC(=O)[O-])C(=O)[O-].O=C([O-])CC(O)(CC(=O)[O-])C(=O)[O-]>>O=C([O-])/C=C(/CC(=O)[O-])C(=O)[O-].O=C([O-])CC(O)(CC(=O)[O-])C(=O)[O-]
Status: approved, transport across a membrane, chemically balanced.

Enzymes curated in Swiss-Prot (6 proteins, 5 organisms):
- Homo sapiens (Human): SLC25A1, Tricarboxylate transport protein, mitochondrial (P53007; experimental; PMID:29031613)
- Rattus norvegicus (Rat): Slc25a1, Tricarboxylate transport protein, mitochondrial (P32089; experimental; PMID:2804096)
- Bos taurus (Bovine): SLC25A1, Tricarboxylate transport protein, mitochondrial (P79110; by similarity)
- Danio rerio (Zebrafish) (Brachydanio rerio): slc25a1b, Tricarboxylate transport protein B, mitochondrial (F1R4U0; by similarity); slc25a1a, Tricarboxylate transport protein A, mitochondrial (Q6PGY3; by similarity)
- Mus musculus (Mouse): Slc25a1, Tricarboxylate transport protein, mitochondrial (Q8JZU2; by similarity)

Literature: PMID:2804096, PMID:29031613
